oxidative decarboxylation of pyruvate (BRENDA pathway; reactions matched in BKMS-react)

1. pyruvate + CoA + NADP+ = acetyl-CoA + CO2 + NADPH + H+
   enzyme: pyruvate dehydrogenase (NADP+) (EC 1.2.1.51)
   note: natural substrates
   ids: KEGG R00210; MetaCyc PYRUVATE-DEHYDROGENASE-NADP+-RXN; BRENDA BR29410
Gene names in square brackets are Swiss-Prot proteins with that EC number.